BCAS2: pathway-derived functional interactions
Reactome functional interaction network. Organism: Homo sapiens.

BCAS2 acts on [catalysis, same complex, shared input] C9ORF78, CACTIN, CASC3, CWC25, CWF19L2, DDX41, DHX35, DHX38, DHX8, FAM32A, FAM50A, GCFC2, GPATCH1, LENG1, MAGOH, MAGOHB, NKAP, NSRP1, PPIG, PPIL4, PPWD1, PRKRIP1, PRPF18, RBM8A, SDE2, SLU7, STEEP1, SYF2, TFIP11, UPF3B, WDR70, YJU2.
BCAS2 acts on and is acted on by [catalysis, same complex, shared input] DHX15.
BCAS2 is acted on by [catalysis, same complex, shared input] ACIN1, ALYREF, BUD13, CDC40, CHERP, DDX23, DDX39B, DDX42, DDX46, DDX5, DHX9, EFTUD2, FUS, GTF2F1, GTF2F2, HNRNPA1, HNRNPA2B1, HNRNPA3, HNRNPC, HNRNPD, HNRNPF, HNRNPH1, HNRNPH2, HNRNPK, HNRNPL, HNRNPM, HNRNPR, HNRNPU, MFAP1, MTREX, NCBP1, NCBP2, PCBP1, PCBP2, PHF5A, PNN, POLR2A, POLR2B, POLR2C, POLR2D, POLR2E, POLR2F, POLR2G, POLR2H, POLR2I, POLR2J, POLR2K, POLR2L, PQBP1, PRPF6, PRPF8, PTBP1, PUF60, RBM10, RBM17, RBMX, RBMX2, RNPS1, SAP18, SF3A1, SF3A2, SF3A3, SF3B1, SF3B2, SF3B3, SF3B4, SF3B5, SF3B6, SMNDC1, SNIP1, SNRNP200, SNRNP40, SNRPA1, SNRPB, SNRPB2, SNRPD1, SNRPD2, SNRPD3, SNRPE, SNRPF, SNRPG, SNRPN, SRRM1, SRRM2, SRRT, SRSF1, SRSF10, SRSF11, SRSF12, SRSF2, SRSF3, SRSF4, SRSF5, SRSF6, SRSF7, SRSF8, SRSF9, TRA2B, TXNL4A, U2AF1, U2AF1L4, U2AF2, U2SURP, WBP11, YBX1.
BCAS2 is acted on by [catalysis, shared input] IK, PRPF38A, SMU1, TCERG1, UBL5, WBP4, ZMAT2.
BCAS2 is functionally linked, without direction, to [same complex, shared input] AQR, BUD31, CCDC12, CRNKL1, CWC22, CWC27, DHX16, EIF4A3, GPKOW, ISY1, PPIE, PPIL1, PPIL2, PPIL3, PRCC, RBM22, RNF113A, SNW1, XAB2, ZNF830.
BCAS2 is functionally linked, without direction, to [same complex] CCAR1, CD2BP2, CDC5L, CLP1, CPSF1, CPSF2, CPSF3, CPSF4, CPSF6, CPSF7, CSTF1, CSTF2, CSTF2T, CSTF3, CTNNBL1, CWC15, DNAJC8, ELAVL1, ELAVL2, FIP1L1, HNRNPA0, HNRNPUL1, HSPA8, NUDT21, PABPN1, PAPOLA, PCF11, PLRG1, PRPF19, RBM5, SUGP1, SYMPK, WDR33.